A drug

[Properties]
  Formula: C25H38O5
  Exact mass: 418.2719
  Mol weight: 418.57

[Efficacy]
  Antihyperlipidemic, HMG-CoA reductase inhibitor

[Diseases]
  Hyperlipidemia
  Heterozygous familial hypercholesterolemia

[Targets]
  HMGCR

[Pathways of the targets]
  Terpenoid backbone biosynthesis (hsa00900)

[Metabolism]
  Enzyme: CYP3A4
  Transporter: SLCO1B1, ABCG2

[Class]
  Hypolipidemic agent
  DG01946  Hypolipidemic agent
  DG01660  HMG-CoA reductase inhibitor
  Metabolizing enzyme substrate
  DG01633  CYP3A/CYP3A4 substrate
  DG02913  CYP3A4 substrate
  Transporter substrate
  DG01913  ABCG2 substrate
  DG02856  SLCO1B1 substrate

Name of this drug: Simvastatin (JP18/USP/INN)
KEGG drug D00434
Also called: MK-733; Zocor (TN)

[Products]
  SIMVASTATIN (A-S Medication Solutions), SIMVASTATIN (A-S Medication Solutions), SIMVASTATIN (A-S Medication Solutions), SIMVASTATIN (A-S Medication Solutions), SIMVASTATIN (A-S Medication Solutions), SIMVASTATIN (A-S Medication Solutions), SIMVASTATIN (A-S Medication Solutions), SIMVASTATIN (A-S Medication Solutions), SIMVASTATIN (A-S Medication Solutions), SIMVASTATIN (A-S Medication Solutions), SIMVASTATIN (A-S Medication Solutions), SIMVASTATIN (A-S Medication Solutions), SIMVASTATIN (A-S Medication Solutions), SIMVASTATIN (A-S Medication Solutions), SIMVASTATIN (A-S Medication Solutions), SIMVASTATIN (A-S Medication Solutions), SIMVASTATIN (A-S Medication Solutions), SIMVASTATIN (A-S Medication Solutions), SIMVASTATIN (A-S Medication Solutions), SIMVASTATIN (A-S Medication Solutions), SIMVASTATIN (A-S Medication Solutions), SIMVASTATIN (Accord Healthcare), SIMVASTATIN (American Health Packaging), SIMVASTATIN (American Health Packaging), SIMVASTATIN (Aphena Pharma Solutions - Tennessee), SIMVASTATIN (Aphena Pharma Solutions - Tennessee), SIMVASTATIN (Aphena Pharma Solutions - Tennessee), SIMVASTATIN (Aphena Pharma Solutions - Tennessee), SIMVASTATIN (Aphena Pharma Solutions - Tennessee), SIMVASTATIN (Aphena Pharma Solutions - Tennessee), SIMVASTATIN (Aurobindo Pharma Limited), SIMVASTATIN (Biocon Pharma Inc,), SIMVASTATIN (Bryant Ranch Prepack), SIMVASTATIN (Bryant Ranch Prepack), SIMVASTATIN (Bryant Ranch Prepack), SIMVASTATIN (Bryant Ranch Prepack), SIMVASTATIN (Bryant Ranch Prepack), SIMVASTATIN (Bryant Ranch Prepack), SIMVASTATIN (Bryant Ranch Prepack), SIMVASTATIN (Bryant Ranch Prepack), SIMVASTATIN (Bryant Ranch Prepack), SIMVASTATIN (Bryant Ranch Prepack), SIMVASTATIN (Bryant Ranch Prepack), SIMVASTATIN (Bryant Ranch Prepack), SIMVASTATIN (Bryant Ranch Prepack), SIMVASTATIN (Camber Pharmaceuticals), SIMVASTATIN (Cardinal Health 107), SIMVASTATIN (Coupler LLC), SIMVASTATIN (Direct_Rx), SIMVASTATIN (Direct_Rx), SIMVASTATIN (Direct_Rx), SIMVASTATIN (Legacy Pharmaceutical Packaging), SIMVASTATIN (Lupin Pharmaceuticals), SIMVASTATIN (McKesson Corporation dba SKY Packaging), SIMVASTATIN (Micro Labs Limited), SIMVASTATIN (NCS HealthCare of KY), SIMVASTATIN (NCS HealthCare of KY), SIMVASTATIN (NorthStar Rx LLC), SIMVASTATIN (Northwind Pharmaceuticals), SIMVASTATIN (Northwind Pharmaceuticals), SIMVASTATIN (Northwind Pharmaceuticals), SIMVASTATIN (Northwind Pharmaceuticals), SIMVASTATIN (Northwind Pharmaceuticals), SIMVASTATIN (Northwind Pharmaceuticals), SIMVASTATIN (Northwind Pharmaceuticals), SIMVASTATIN (NuCare Pharmaceuticals), SIMVASTATIN (NuCare Pharmaceuticals), SIMVASTATIN (NuCare Pharmaceuticals), SIMVASTATIN (NuCare Pharmaceuticals), SIMVASTATIN (NuCare Pharmaceuticals), SIMVASTATIN (NuCare Pharmaceuticals), SIMVASTATIN (NuCare Pharmaceuticals), SIMVASTATIN (NuCare Pharmaceuticals), SIMVASTATIN (NuCare Pharmaceuticals), SIMVASTATIN (NuCare Pharmaceuticals), SIMVASTATIN (PD-Rx Pharmaceuticals), SIMVASTATIN (PD-Rx Pharmaceuticals), SIMVASTATIN (PD-Rx Pharmaceuticals), SIMVASTATIN (PD-Rx Pharmaceuticals), SIMVASTATIN (PD-Rx Pharmaceuticals), SIMVASTATIN (PD-Rx Pharmaceuticals), SIMVASTATIN (Preferred Pharmaceuticals), SIMVASTATIN (Preferred Pharmaceuticals), SIMVASTATIN (Preferred Pharmaceuticals), SIMVASTATIN (Preferred Pharmaceuticals), SIMVASTATIN (Proficient Rx LP), SIMVASTATIN (Proficient Rx LP), SIMVASTATIN (Proficient Rx LP), SIMVASTATIN (Proficient Rx LP), SIMVASTATIN (Proficient Rx LP), SIMVASTATIN (QPharma), SIMVASTATIN (QPharma), SIMVASTATIN (QPharma), SIMVASTATIN (Quallent Pharmaceuticals Health LLC), SIMVASTATIN (REMEDYREPACK), SIMVASTATIN (REMEDYREPACK), SIMVASTATIN (REMEDYREPACK), SIMVASTATIN (REMEDYREPACK), SIMVASTATIN (REMEDYREPACK), SIMVASTATIN (ST. MARY'S MEDICAL PARK PHARMACY), SIMVASTATIN (ST. MARY'S MEDICAL PARK PHARMACY), SIMVASTATIN (ST. MARY'S MEDICAL PARK PHARMACY), SIMVASTATIN (St Marys Medical Park Pharmacy), SIMVASTATIN (Westminster Pharmaceuticals)

[Classification]
  Anatomical Therapeutic Chemical (ATC) classification > C CARDIOVASCULAR SYSTEM > C10 LIPID MODIFYING AGENTS > C10A LIPID MODIFYING AGENTS, PLAIN > C10AA HMG CoA reductase inhibitors > C10AA01 Simvastatin
  USP drug classification > Cardiovascular Agents > Dyslipidemics, HMG CoA Reductase Inhibitors > Simvastatin
  Therapeutic category of drugs in Japan > 2  Agents affecting individual organs > 21  Cardiovascular agents > 218  Hyperlipidemia agents > 2189  Others
  Drug groups > Hypolipidemic agent > DG01946  Hypolipidemic agent > DG01660  HMG-CoA reductase inhibitor
  Drug groups > Metabolizing enzyme substrate > DG01633  CYP3A/CYP3A4 substrate > DG02913  CYP3A4 substrate
  Drug groups > Transporter substrate > DG01913  ABCG2 substrate
  Drug groups > Transporter substrate > DG02856  SLCO1B1 substrate
  Drug classes > Cardiovascular agent > DG01946  Hypolipidemic agent
  Target-based classification of drugs > Enzymes > Oxidoreductases (EC1) > Dehydrogenases > HMGCR
  Drugs listed in the Japanese Pharmacopoeia > Chemicals
  Drug metabolizing enzymes and transporters [br08309.html] > Drug metabolizing enzymes
  Drug metabolizing enzymes and transporters [br08309.html] > Drug transporters
  Prodrugs [br08324.html]

[Comment]
  mixture of Juvisync (TN)
  Active form of prodrug: Simvastatin acid
  Therapeutic category: 2189
  ATC code: C10AA01
  Product: D00434<JP/US>
  Product (mixture): D10257<US>

[Cross-references]
  CAS: 79902-63-9
  PubChem: 7847500
  LigandBox: D00434
  NIKKAJI: J152.218C
